Increase, Inflammation leads to Demyelination, increased
Key event relationship 3358, AOP-Wiki
Upstream event: Increase, Inflammation
Downstream event: Demyelination, increased

Taxa (evidence): Homo sapiens
Sex: Unspecific

Part of:
- Inhibition of neuropathy target esterase leading to delayed neuropathy via increased inflammation (AOP 544)

Evidence collection:
Literature reviews were conducted by searching through databases including PubMed and Google Scholar. Search terms included “organophosphates”, “OPIDN”, “OPIDP”, and “delayed neuropathy” used in combination with a variety of phrases such as “enzyme inhibition”, “demyelination”, “demyelinating lesions”, “weakness”, and “endogenous substrate.” After establishment of the general outline for the AOP, search terms broadened to commonly include the words “neuropathy target esterase”, “irreversible aging”, “lysolecithin”, “lysophosphatidylcholine”, “inflammation”, “chemokines”, “surfactant”, “membrane disruption”, “oligodendrocyte susceptibility”, and “oligodendrocyte death.” Exclusion criteria included publications that focused on nervous tissue damage that did not involve changes to oligodendrocytes or myelin considering that this pathway focused on a single mechanism of a larger overall AOP network, and the goal was to specifically focus on progression of demyelination causing delayed neuropathy. Additional resources were also identified in the references of publications explored during database searches and were used to further develop KEs.

Weight of evidence:
An in vitro study using cerebellar cultures clearly identified that pretreatment of cells with a TNF-α blocker significantly lessened the percentage of unmyelinated axons compared to controls when injected with LPC (Di Penta, et al., 2013). These results were also shown to occur in vivo in mouse studies where injections of a combination of antibodies against the chemokines monocyte chemoattractant protein-1 (MCP-1), macrophage inflammatory protein-1 alpha (MIP-1α), granulocyte-macrophage colony-stimulating factor (GM-CSF), and TNF-α alongside LPC decreased the levels of activated macrophages in the spinal cord tissue and completely blocked neutrophil and T-cell recruitment. Imaging of these spinal cord cross sections stained with toluidine blue also demonstrated that neutralizing the inflammatory response maintained myelin levels even in the presence of LPC whereas LPC without antibodies caused a high degree of demyelination around the injection sites (figure 4) (Ousman & David, 2001). Together, these studies critically link how LPC can induce both oligodendrocyte death and demyelination through inflammatory stimulation as obstruction of chemokine action led to both reduced cellular death and demyelinating lesions.
Figure 4: Images of toluidine blue-stained spinal cord cross sections of mice injected with (A) LPC plus control antibodies or (B) LPC plus the antibody cocktail against the chemokines MCP-1, MIP-1α, GM-CSF, and TNF-α. Arrows indicate the injection site with myelin appearing as blue ring structures. LPC with control creates a large region of demyelination around the injection site while LPC with cytokine antibodies preserved local myelin. Image adapted from: (Ousman & David, 2001).

References:
Di Penta, A., Moreno, B., Reix, S., Fernandez-Diez, B., Villanueva, M., Errea, O., . . . Villoslada, P. (2013). Oxidative Stress and Proinflammatory Cytokines Contribute to Demyelination and Axonal Damage in a Cerebellar Culture Model of Neuroinflammation. PLOS One, 8(2), e54722.
Ousman, S. S., & David, S. (2001). MIP-1α, MCP-1, GM-CSF, and TNF-α Control the Immune Cell Response That Mediates Rapid Phagocytosis of Myelin from the Adult Mouse Spinal Cord. The Journal of Neuroscience, 21(13), 4649–4656.